# deucravacitinib
Type: synthetic organic, approved drug

Targets:
bone morphogenetic protein receptor type 2 [BMPR2] (inhibitor, inhibition; pIC50 6.7; human; PMID 31318208)
Janus kinase 1 [JAK1] (allosteric modulator, inhibition; pIC50 9.0; human; PMID 31318208)
tyrosine kinase 2 [TYK2] (allosteric modulator, inhibition, selective; pKi 10.7; human; PMID 31318208)
tyrosine kinase 2 [TYK2] (allosteric modulator, inhibition, selective; pIC50 9.7; human; PMID 31318208)